MNXR181405: alcohol dehydrogenase [NAD(P)+]

Reaction: neoisomenthol (MNXM12445) + NADP(+) (MNXM5) = (2E)-geranial (MNXM1368412) + NADPH (MNXM738702)
Not balanced or not checked.
Compounds:
- neoisomenthol (MNXM12445; chebi:18451), C10H20O, charge 0, SMILES CC(C)[C@H]1CC[C@@H](C)C[C@H]1O
- NADP(+) (MNXM5; chebi:58349), C21H25N7O17P3, charge -3, SMILES NC(=O)C1=CC=C[N+]([C@@H]2O[C@H](COP(=O)([O-])OP(=O)([O-])OC[C@H]3O[C@@H](N4C=NC5=C4N=CN=C5N)[C@H](OP(=O)([O-])[O-])[C@@H]3O)[C@@H](O)[C@H]2O)=C1
- (2E)-geranial (MNXM1368412; chebi:16980), C10H16O, charge 0, SMILES CC(C)=CCC/C(C)=C/C=O
- NADPH (MNXM738702; chebi:57783), C21H26N7O17P3, charge -4, SMILES NC(=O)C1=CN([C@@H]2O[C@H](COP(=O)([O-])OP(=O)([O-])OC[C@H]3O[C@@H](N4C=NC5=C4N=CN=C5N)[C@H](OP(=O)([O-])[O-])[C@@H]3O)[C@@H](O)[C@H]2O)C=CC1
EC numbers: 1.1.1.71 (alcohol dehydrogenase [NAD(P)(+)])

The same reaction in each source database:
- ModelSEED rxn36071 (alcohol dehydrogenase [NAD(P)+]; ALCOHOL-DEHYDROGENASE-NADP+-RXN.c.metaexp.CPD-4945_GERANIAL_NADP_NADPH; alcohol dehydrogenase [NAD(P)]; alcohol:NAD(P)+ oxidoreductase; aldehyde reductase (NADPH/NADH); retinal reductase): NADP + (+)-neoisomenthol = NADPH + 3 H+ + Geranial
